L-serine:NAD+ 3-oxidoreductase
KEGG reaction R10986

Equation
L-Serine + NAD+ <=> Aminoacetaldehyde + CO2 + NADH + H+

Compounds
* NAD+ (C00003, C21H28N7O14P2)
* NADH (C00004, C21H29N7O14P2)
* CO2 (C00011, CO2)
* L-Serine (C00065, C3H7NO3)
* H+ (C00080, H)
* Aminoacetaldehyde (C06735, C2H5NO)

Substrate-product pairs
* NAD+ / NADH (RC00001)
* L-Serine / Aminoacetaldehyde (RC03319)

Enzymes
* L-serine 3-dehydrogenase (NAD+) (EC 1.1.1.387)

Comment
* two-step reaction (see R10985+R06830)

Cross-references
* RHEA: 43631
